Organism: Homo sapiens
Category: Metabolite Pathway / Drug Action

Description
Valsartan (also named Diovan) is an antagonist of angiotensin II receptor blockers (ARBs). Valsartan competes with angiotensin II to bind type-1 angiotensin II receptor (AT1) in many tissues (e.g. vascular smooth muscle, the adrenal glands, etc.) to prevent increasing sodium, water reabsorption and peripheral resistance (that will lead to increasing blood pressure) via aldosterone secretion that is caused by angiotensin II. Therefore, action of valsartan binding to AT1 will result in decreasing blood pressure. For more information on the effects of aldosterone on electrolyte and water excretion, refer to the description of the \spironolactone\:http://pathman.smpdb.ca/pathways/SMP00134/pathway or \triamterene\:http://pathman.smpdb.ca/pathways/SMP00132/pathway pathway, which describes the mechanism of direct aldosterone antagonists. Valsartan is an effective agent for reducing blood pressure and may be used to treat essential hypertension and heart failure.

Reactions
1. Transport: Angiotensin-converting enzyme (ACE) => Angiotensin-converting enzyme (ACE)
2. Transport: Angiotensinogen (AGT) => Angiotensinogen (AGT)
3. Angiotensinogen (AGT) => Unknown + Angiotensin I; enzyme: Renin (REN); EC 3.4.23.15
4. Angiotensin I => Angiotensin II; enzyme: Angiotensin-converting enzyme (ACE)
5. Transport: Renin (REN) => Renin (REN)

Regulation
Inhibition (-): Valsartan [Cell Membrane]; Type-1 angiotensin II receptor (AGTR1) [Cell Membrane]; Valsartan inhibition of Type-1 angiotensin II receptor
Angiotensin II activates (+) [Gαq:Guanosine diphosphate:Gβγ:Type-1 angiotensin II receptor]

Linked pathways
Valsartan inhibition of Type-1 angiotensin II receptor

Proteins
Gβ (GNB1, P62873); Angiotensinogen (AGT, P01019); Angiotensin-converting enzyme (ACE, P12821); Renin (REN, P00797); Guanine nucleotide-binding protein G(q) subunit alpha (GNAQ, P50148); Gγ (GNG2, P59768); Type-1 angiotensin II receptor (AGTR1, P30556)

Metabolites
Angiotensin I; Angiotensin II; Guanosine diphosphate; Valsartan

References
PMID 1378723, PMID 1543512, PMID 1567413, PMID 19078957, PMID 22307269, PMID 8825633, PMID 27108799, PMID 3095147, PMID 16710414, PMID 10833460, PMID 17974005

Pathway: Valsartan Action Pathway (SMP0000165, PW000285)